Drug: Eprazinone hydrochloride (JAN)
KEGG drug D01106
Also called: Resplen (TN)

## Properties
- Formula: C24H32N2O2. 2HCl
- Exact mass: 452.1997
- Mol weight: 453.44

## Efficacy
- Antitussive, Mucolytic

## Classification
- Anatomical Therapeutic Chemical (ATC) classification > R RESPIRATORY SYSTEM > R05 COUGH AND COLD PREPARATIONS > R05C EXPECTORANTS, EXCL. COMBINATIONS WITH COUGH SUPPRESSANTS > R05CB Mucolytics > R05CB04 Eprazinone
- Therapeutic category of drugs in Japan > 2  Agents affecting individual organs > 22  Respiratory organ agents > 224  Antitussives and expectorants > 2249  Others
- Rx-to-OTC switch list in Japan [br08314.html]

## Comment
- Therapeutic category: 2249
- ATC code: R05CB04
- Chemical structure group: DG01072
- Product (DG01072): D01106<JP>

## Cross-references
- CAS: 10402-53-6
- PubChem: 7848169
- LigandBox: D01106
- NIKKAJI: J243.906I
